peptidoglycan-recognition protein LB
KEGG ortholog K24076
Symbol: PGRP-LB
EC: 3.5.1.28

## Pathways
Toll and Imd signaling pathway (map04624)

## Functional classification
Enzymes > 3. Hydrolases > 3.5  Acting on carbon-nitrogen bonds, other than peptide bonds > 3.5.1  In linear amides > 3.5.1.28  N-acetylmuramoyl-L-alanine amidase

## Genes in model organisms
Drosophila melanogaster (fruit fly): 3R:complement(11452849..>11460552) PGRP-LB

## Cross-references
GO: 0008745 0042834

## References
Werner T et al. A family of peptidoglycan recognition proteins in the fruit fly Drosophila melanogaster. Proc Natl Acad Sci U S A 97:13772-7 (2000) doi:10.1073/pnas.97.25.13772
